Curated chemical-gene interactions, Comparative Toxicogenomics Database
Organism: organism not stated

Interactions in context:
- the compound binds to and affects the activity of CFTR protein (PMID 15504728)

Compound: (2-(trimethylammonium)ethyl)methanethiosulfonate (MeSH C109154)
